MNXR196232: reaction in the MetaNetX namespace

Reaction: 5-deoxystrigol (MNXM10301) = 5-deoxystrigol ABC-rings (MNXM1367199)
Not balanced or not checked.

The same reaction in each source database:
- KEGG R08989: Strigolactone ABC-rings <=> 5-Deoxystrigol
